MNXR187466: reaction in the MetaNetX namespace

Reaction: (9Z,11E)-tetradec-9,11-dienoyl-CoA + 2 FERRICYTOCHROME-B5 + 2 H2O = trans-tetradec-11-enoyl-CoA + 2 FERROCYTOCHROME-B5 + O2
Not balanced or not checked.

The same reaction in each source database:
- ModelSEED rxn47480: O2 + 2 H+ + (11E)-Tetradecenoyl-CoA + 2 FERROCYTOCHROME-B5 = 2 H2O + 2 FERRICYTOCHROME-B5 + (9Z,11E)-tetradec-9,11-dienoyl-CoA
